IMP biosynthesis via de novo pathway in Roseobacter denitrificans (strain ATCC 33942 / OCh 114) (Erythrobacter sp. (strain OCh 114)) (Roseobacter denitrificans)

Class: Purine metabolism

Sub-pathway: 5-amino-1-(5-phospho-D-ribosyl)imidazole from N(2)-formyl-N(1)-(5-phospho-D-ribosyl)glycinamide
Step 1 of 2: Phosphoribosylformylglycinamidine synthase subunit PurL, gene purL (RD1_3232), UniProt Q163V9, EC 6.3.5.3
  N(2)-formyl-N(1)-(5-phospho-beta-D-ribosyl)glycinamide + L-glutamine + ATP + H2O = 2-formamido-N(1)-(5-O-phospho-beta-D-ribosyl)acetamidine + L-glutamate + ADP + phosphate + H(+) [RHEA:17129]
  Location: Cytoplasm
  Function: Part of the phosphoribosylformylglycinamidine synthase complex involved in the purines biosynthetic pathway. Catalyzes the ATP-dependent conversion of formylglycinamide ribonucleotide (FGAR) and glutamine to yield formylglycinamidine ribonucleotide (FGAM) and glutamate. The FGAM synthase complex is composed of three subunits. PurQ produces an ammonia molecule by converting glutamine to glutamate. PurL transfers the ammonia molecule to FGAR to form FGAM in an ATP-dependent manner. PurS interacts with PurQ and PurL and is thought to assist in the transfer of the ammonia molecule from PurQ to PurL.
  Evidence for the pathway: by sequence model
Step 1 of 2: Phosphoribosylformylglycinamidine synthase subunit PurQ, gene purQ (RD1_2264), UniProt Q167J3, EC 6.3.5.3, 3.5.1.2
  N(2)-formyl-N(1)-(5-phospho-beta-D-ribosyl)glycinamide + L-glutamine + ATP + H2O = 2-formamido-N(1)-(5-O-phospho-beta-D-ribosyl)acetamidine + L-glutamate + ADP + phosphate + H(+) [RHEA:17129]
  L-glutamine + H2O = L-glutamate + NH4(+) [RHEA:15889]
  Location: Cytoplasm
  Evidence for the pathway: by sequence model
Step 2 of 2: Phosphoribosylformylglycinamidine cyclo-ligase, gene purM (RD1_2252), UniProt Q167K4, EC 6.3.3.1
  2-formamido-N(1)-(5-O-phospho-beta-D-ribosyl)acetamidine + ATP = 5-amino-1-(5-phospho-beta-D-ribosyl)imidazole + ADP + phosphate + H(+) [RHEA:23032]
  Location: Cytoplasm
  Evidence for the pathway: by sequence model

Sub-pathway: 5-amino-1-(5-phospho-D-ribosyl)imidazole-4-carboxamide from 5-amino-1-(5-phospho-D-ribosyl)imidazole-4-carboxylate
Step 1 of 2: Phosphoribosylaminoimidazole-succinocarboxamide synthase, gene purC (RD1_2262), UniProt Q167J5, EC 6.3.2.6
  5-amino-1-(5-phospho-D-ribosyl)imidazole-4-carboxylate + L-aspartate + ATP = (2S)-2-[5-amino-1-(5-phospho-beta-D-ribosyl)imidazole-4-carboxamido]succinate + ADP + phosphate + 2 H(+) [RHEA:22628]
  Evidence for the pathway: by sequence model

Sub-pathway: 5-formamido-1-(5-phospho-D-ribosyl)imidazole-4-carboxamide from 5-amino-1-(5-phospho-D-ribosyl)imidazole-4-carboxamide (10-formyl THF route)
Step 1 of 1: Bifunctional purine biosynthesis protein PurH, gene purH (RD1_0655), UniProt Q16CE0, EC 2.1.2.3, 3.5.4.10
  (6R)-10-formyltetrahydrofolate + 5-amino-1-(5-phospho-beta-D-ribosyl)imidazole-4-carboxamide = 5-formamido-1-(5-phospho-D-ribosyl)imidazole-4-carboxamide + (6S)-5,6,7,8-tetrahydrofolate [RHEA:22192]
  IMP + H2O = 5-formamido-1-(5-phospho-D-ribosyl)imidazole-4-carboxamide [RHEA:18445]
  Evidence for the pathway: by sequence model

Sub-pathway: IMP from 5-formamido-1-(5-phospho-D-ribosyl)imidazole-4-carboxamide
Step 1 of 1: Bifunctional purine biosynthesis protein PurH, gene purH (RD1_0655), UniProt Q16CE0, EC 2.1.2.3, 3.5.4.10
  (6R)-10-formyltetrahydrofolate + 5-amino-1-(5-phospho-beta-D-ribosyl)imidazole-4-carboxamide = 5-formamido-1-(5-phospho-D-ribosyl)imidazole-4-carboxamide + (6S)-5,6,7,8-tetrahydrofolate [RHEA:22192]
  IMP + H2O = 5-formamido-1-(5-phospho-D-ribosyl)imidazole-4-carboxamide [RHEA:18445]
  Evidence for the pathway: by sequence model
